# SYPL1
Organism: Homo sapiens
Identifier: Q16563
Protein name: Synaptophysin-like protein 1

Regulation collected from pathway and interaction resources:
1. FOXP3 (Forkhead box protein P3) regulates transcription of SYPL1 [HTRIdb; PMID 20554955]
2. Binding partners, no direction known: VAMP2 [HINT, HPRD; PMID 33961781, 35271311, 10370136]

Intercellular roles and location: cell surface, intracellular, transmembrane